Organism: Homo sapiens

Steps (the source gives no order):

Reaction 1: Binding
Participants: PIK3R1, IRS1
References, PMID: 9233603

Reaction 2: Binding
Participants: JAK1, PTK2B
References, PMID: 10702271

Reaction 3: Binding
Participants: STAT5B, STAT5A
References, PMID: 9398404

Reaction 4: Binding
Participants: PTK2B, IL7R
References, PMID: 10702271

Reaction 5: Binding
Participants: PIK3R1, IL7R
References, PMID: 7522165, 9233603

Reaction 6: Binding
Participants: FYN, IL7R
References, PMID: 7515933, 1465444

Reaction 7: Binding
Participants: IL7, IL7R
References, PMID: 2317865, 17909291

Reaction 8: Binding
Participants: PIK3R1, CBLB
References, PMID: 9614102

Reaction 9: Binding
Participants: SHC1, CBLB
References, PMID: 9614102

Reaction 10: Binding
Participants: PIK3R1, IRS2
References, PMID: 9233603

Reaction 11: Binding
Participants: JAK3, IRS1
References, PMID: 9233603

Reaction 12: Binding
Participants: STAT3, STAT5B
References, PMID: 9398404

Reaction 13: Binding
Participants: STAT3, STAT5A
References, PMID: 9398404

Reaction 14: Binding
Participants: PIK3R1, JAK3
References, PMID: 7662955

Reaction 15: Binding
Participants: JAK3, IL2RG
References, PMID: 7973658

Reaction 16: Binding
Participants: IL2RG, JAK1
References, PMID: 7973658

Reaction 17: Binding
Participants: IL7R, JAK3
References, PMID: 7481769

Reaction 18: Binding
Participants: JAK1, IL7R
References, PMID: 8647212, 20167604

Reaction 19: Binding
Participants: IL2RG, IL7R
References, PMID: 8266077, 8128231

Reaction 20: Binding
Participants: STAT3, IL7R
References, PMID: 7719938

Reaction 21: Binding
Participants: IL7R, STAT5B
References, PMID: 15067053, 7719938

Reaction 22: Binding
Participants: IL7R, STAT5A
References, PMID: 7719938

Reaction 23: Transport
Reaction: STAT5B:STAT5A [cytoplasm] => STAT5B:STAT5A [Nucleus]
Where:
  STAT5B:STAT5A = complex of STAT5B, STAT5A
References, PMID: 9398404, 17664008

Reaction 24: Binding
Participants: JAK3, IRS2
References, PMID: 7499365

Reaction 25: Binding
Participants: JAK1, IRS1
References, PMID: 7499365

Reaction 26: Phosphorylation
Reaction: GSK3B => GSK3B {phosphorylated} [cytoplasm]
Catalysed by: AKT1
References, PMID: 18523275, 15353558

Reaction 27: Phosphorylation
Reaction: JAK1 => JAK1 {phosphorylated} [cytoplasm]

Reaction 28: Phosphorylation
Reaction: JAK3 => JAK3 {phosphorylated} [cytoplasm]

Reaction 29: Phosphorylation
Reaction: BAD => BAD {O-phospho-L-serine at 118, O-phospho-L-serine at 75, O-phospho-L-serine at 99}

Reaction 30: Phosphorylation
Reaction: FOXO1 => FOXO1 {O-phospho-L-threonine at 24}

Reaction 31: Phosphorylation
Reaction: MAP2K2 => MAP2K2 {phosphorylated}

Reaction 32: Phosphorylation
Reaction: STAT3 => STAT3 {phosphorylated}

Reaction 33: Phosphorylation
Reaction: AKT1 => AKT1 {O-phospho-L-serine at 473} [cytoplasm]

Reaction 34: Phosphorylation
Reaction: MAP2K1 => MAP2K1 {phosphorylated}

Reaction 35: Phosphorylation
Reaction: CLTC => CLTC {phosphorylated}

Reaction 36: Phosphorylation
Reaction: STAT5A => STAT5A {phosphorylated}

Reaction 37: Phosphorylation
Reaction: GSK3A => GSK3A {phosphorylated}
Catalysed by: AKT1
References, PMID: 15353558

Reaction 38: Phosphorylation
Reaction: FOXO3 => FOXO3 {O-phospho-L-threonine at 32}

Reaction 39: Phosphorylation
Reaction: STAM => STAM {phosphorylated}

Reaction 40: Phosphorylation
Reaction: PTK2B => PTK2B {phosphorylated} [cytoplasm]

Reaction 41: Phosphorylation
Reaction: STAT5A => STAT5A {O4'-phospho-L-tyrosine at 694}
Catalysed by: JAK1
References, PMID: 9916685, 15226449, 7489741

Reaction 42: Phosphorylation
Reaction: JAK1 => JAK1 {phosphorylated} [cytoplasm]
Catalysed by: JAK1
References, PMID: 15996891

Reaction 43: Phosphorylation
Reaction: CBLB => CBLB {phosphorylated}

Reaction 44: Phosphorylation
Reaction: STAT5B => STAT5B {phosphorylated}

Reaction 45: Phosphorylation
Reaction: MAPK1 => MAPK1 {phosphorylated} [cytoplasm]

Reaction 46: Phosphorylation
Reaction: STAT5B => STAT5B {phosphorylated}
Catalysed by: JAK1
References, PMID: 9916685, 15226449, 7489741

Reaction 47: Phosphorylation
Reaction: FYN => FYN {phosphorylated}

Reaction 48: Phosphorylation
Reaction: STAT1 => STAT1 {phosphorylated}

Reaction 49: Phosphorylation
Reaction: MAPK3 => MAPK3 {phosphorylated} [cytoplasm]

Participating genes (28): AKT1, BAD, CBLB, CLTC, FOXO1, FOXO3, FYN, GSK3A, GSK3B, IL2RG, IL7, IL7R, IRS1, IRS2, JAK1, JAK3, MAP2K1, MAP2K2, MAPK1, MAPK3, PIK3R1, PTK2B, SHC1, STAM, STAT1, STAT3, STAT5A, STAT5B

Name of the pathway: IL-7
NetPath (Pathway Commons 12)